Oxidative stress-induced CDO1 glutathionylation regulates cysteine metabolism and sustains redox homeostasis under ionizing radiation
Oxidative stress-induced CDO1 glutathionylation regulates cysteine metabolism and sustains redox homeostasis under ionizing radiation. Yumin He, et al. Redox Biol. 2025 Jun;83(NA). PMC12146662, F5

A schematic of redox regulation of CDO1 under ionizing radiation-induced oxidative stress Ionizing radiation promotes the glutathionylation of CDO1, leading a reduced enzymatic activity of CDO1, which results in the suppression of the cysteine oxidation pathway and an increase in the synthesis of GSH. This molecular event supports cell viability by preserving redox homeostasis under ionizing radiation
